6 reactions in ModelSEED biochemistry, ordered through shared intermediates.

1. H2O + echinocandin B <=> H+ + Linoleate + echinocandin B nucleus
  unnamed reaction, rxn40799; EC 3.5.1.-
2. cilofungin => echinocandin B nucleus
  unnamed reaction, rxn42558
3. NADPH + O2 + H+ + Tetracycline => H2O + NADP + 11a-hydroxytetracycline
  unnamed reaction, rxn43214
4. 11a-hydroxytetracycline <=> 11a-hydroxytetracycline-6,12-hemiketal
  unnamed reaction, rxn45493
5. 11a-hydroxytetracycline-6,12-hemiketal <=> UNKNOWN
  unnamed reaction, rxn40773
6. anidulafungin => echinocandin B nucleus
  unnamed reaction, rxn44725

Name of this MetaCyc pathway: Antibiotic degradation
Classes: Secondary Metabolite Degradation; Degradation/Utilization/Assimilation
Contains: echinocandin B degradation; tetracycline resistance